# L-lactate dehydrogenase complex protein LldE
KEGG ortholog K18928
Symbol: lldE

Functional classification
KEGG Orthology (KO) > Not Included in Pathway or Brite > Unclassified: metabolism > Carbohydrate metabolism

Genes in model organisms
Escherichia coli K-12 MG1655: ykgE
Bacillus subtilis subsp. subtilis 168: yvfV

Cross-references
COG: COG2048

References
Pinchuk GE et al. Genomic reconstruction of Shewanella oneidensis MR-1 metabolism reveals a previously uncharacterized machinery for lactate utilization. Proc Natl Acad Sci U S A 106:2874-9 (2009) doi:10.1073/pnas.0806798106
